Pathway figure: Prostaglandin biosynthesis pathways
Paper: Comparative Lipidomics of Caenorhabditis elegans Metabolic Disease Models by SWATH Non-Targeted Tandem Mass Spectrometry. Jeevan K. Prasain, et al. Metabolites. 2015 Dec;5(4):677-696. PMC4693190, F1
Candidate Homo sapiens genes, from OCR of the figure and alias matching: PLA2G2C, COX17, COX8C, PLA2G4D, COX7B, COX5B, PLA2G2D, PLA2G1B, PLA2G2E, COX8A, PLA2G3, COX7B2, PLA2G2F, COX6B1, COX6B2, COX4I1, COX6A1, COX4I2, PLA2G4C, COX7A1, COX7A2, COX6A2, PLA2G2A, PLA2G4A, PLA2G5, PC, PLA2G7, COX5A, AKR1C3, COX15, PLA2G12B, COX10, COX11, PLA2G6, PLA2G10, PLA2G12A

Caption: Prostaglandin biosynthesis pathways. (A) In the Cox pathway, phospholipase A2 cleaves arachidonic acid (AA) from the sn-2 position of phospholipids like PI, generating lysoPI species lacking AA. PGF2α is synthesized from free AA by the sequential actions of Cox and prostaglandin F synthase (PGFS); (B) In C. elegans, C20 PUFAs are delivered to oocytes in yolk lipoprotein complexes. Yolk PUFAs are primarily found esterified to PC and PE, and in free forms. An incompletely understood metabolic pathway in oocytes, shown arbitrarily as steps A, B, and C, converts yolk lipids into F-series prostaglandins, such as ent-PGF2α (or a co-eluting stereoisomer). I, inositol; C, choline; E, ethanolamine; PC, phosphatidylcholine; PE, phosphatidylethanolamine; C20, 20-carbon.
